RBP2, retinol binding protein 2, cellular (Macaca mulatta)
==========================================================

Lipid-related gene in the LIPID MAPS Proteome Database (LMP014756). Gene ID 715755. UniProt F6VER9.

Alternate names: retinol-binding protein 2;
Map Location: chromosome:2
Similarity: Belongs to the calycin superfamily. Fatty-acid binding protein (FABP) family.
KEGG pathways: Vitamin digestion and absorption
GO function: lipid binding (IEA); transporter activity (IEA)
Domains: Calycin; Calycin-like; Cytosolic fatty-acid binding; Lipocalin/cytosolic fatty-acid binding domain